Pathway figure: Stoichiometry of the glycolytic, fermentative, and tricarboxylic acid  cycle (TCA) pathway
Paper: Quantitative Analysis of the High Temperature-induced Glycolytic Flux  Increase in Saccharomyces cerevisiae Reveals Dominant Metabolic  Regulation. Jarne Postmus, et al. J Biol Chem. 2008 Aug 29;283(35):23524-23532. PMC3259761, FIGURE 3

Caption: Stoichiometry of the glycolytic, fermentative, and tricarboxylic acid cycle (TCA) pathway. We calculated the in vivo fluxes through glycolysis. In this simplified scheme enzymes with the same flux are boxed together. The numbers next to the boxed enzymes are the calculated in vivo fluxes through the enzymes of 30 °C (underlined) and 38 °C (normal numbers) cultivations. Many enzyme abbreviations are defined in the abbreviation footnote. The following abbreviations are used: SC, storage carbohydrates; PPP, pentose-phosphate pathway; FBA, fructose-1,6-bisphosphate aldolase; PYK, pyruvate kinase.
